Relations between molecules in a Homo sapiens pathway from INOH.
These relations were computed from reaction records, so a cited paper may support only one of the underlying steps. Where INOH names a whole class, such as kinases, every member is listed, tested or not.

- Each of acetoacetyl-CoA, (S)-3-hydroxybutanoyl-CoA is consumed under control of ECHS1, EHHADH, HADHA.
- acetoacetyl-CoA is used to produce (S)-3-hydroxybutanoyl-CoA.
- (S)-3-hydroxybutanoyl-CoA is used to produce acetoacetyl-CoA.
- ECHS1 controls production of acetoacetyl-CoA; (S)-3-hydroxybutanoyl-CoA [PMID 13295248].
- Each of EHHADH, HADHA controls production of (S)-3-hydroxybutanoyl-CoA, acetoacetyl-CoA.

Genes (3): ECHS1, EHHADH, HADHA
Small molecules (2): (S)-3-hydroxybutanoyl-CoA; acetoacetyl-CoA

Pathway: NAD+ + (S)-3-Hydroxy-butanoyl-CoA = NADH + Acetoacetyl-CoA ( Lysine degradation )